Organism: Arabidopsis thaliana
Source: PlantRegMap (part 5 of 8)

- FBA8 (AT3G52930), Aldolase superfamily protein: ChIP-seq (seedling)
- STV1 (AT3G53020), Ribosomal protein L24e family protein: ChIP-seq (seedling)
- SRPK4 (AT3G53030), ser/arg-rich protein kinase 4: ChIP-seq (seedling)
- VPS37-1 (AT3G53120), Modifier of rudimentary (Mod(r)) protein: ChIP-seq (seedling)
- PAL2 (AT3G53260), phenylalanine ammonia-lyase 2: ChIP-seq (seedling)
- RIP3 (AT3G53350), ROP interactive partner 4: ChIP-seq (seedling)
- AT3G53430, Ribosomal protein L11 family protein: ChIP-seq (seedling)
- AT3G53440, Homeodomain-like superfamily protein: ChIP-seq (seedling)
- FC1 (AT3G53570), ferrochelatase 1: ChIP-seq (seedling)
- AT3G53580, diaminopimelate epimerase family protein: ChIP-seq (seedling)
- PPa4 (AT3G53620), pyrophosphorylase 4: ChIP-seq (seedling)
- AT3G53640, Protein kinase superfamily protein: ChIP-seq (seedling)
- AT3G53650, Histone superfamily protein: ChIP-seq (seedling)
- GCP4 (AT3G53760), GAMMA-TUBULIN COMPLEX PROTEIN 4: ChIP-seq (seedling)
- AT3G53810, Concanavalin A-like lectin protein kinase family protein: ChIP-seq (seedling)
- PTR1 (AT3G54140), peptide transporter 1: ChIP-seq (seedling)
- AT3G54150, S-adenosyl-L-methionine-dependent methyltransferases superfamily protein: ChIP-seq (seedling)
- AT3G54400, Eukaryotic aspartyl protease family protein: ChIP-seq (seedling)
- AT3G54460, SNF2 domain-containing protein / helicase domain-containing protein / F-box family protein: ChIP-seq (seedling)
- SKIP5 (AT3G54480), SKP1/ASK-interacting protein 5: ChIP-seq (seedling)
- MRH2 (AT3G54870), Armadillo/beta-catenin repeat family protein / kinesin motor family protein: ChIP-seq (seedling)
- CXIP1 (AT3G54900), CAX interacting protein 1: ChIP-seq (seedling)
- AT3G54910, RNI-like superfamily protein: ChIP-seq (seedling)
- PMR6 (AT3G54920), Pectin lyase-like superfamily protein: ChIP-seq (seedling)
- GSTL2 (AT3G55040), glutathione transferase lambda 2: ChIP-seq (seedling)
- AT3G55070, LisH/CRA/RING-U-box domains-containing protein: ChIP-seq (seedling)
- AT3G55160, thyroid adenoma-associated-like protein: ChIP-seq (seedling)
- SAP130a (AT3G55200), Cleavage and polyadenylation specificity factor (CPSF) A subunit protein: ChIP-seq (seedling)
- AT3G55310, NAD(P)-binding Rossmann-fold superfamily protein: ChIP-seq (seedling)
- UBC14 (AT3G55380), ubiquitin-conjugating enzyme 14: ChIP-seq (seedling)
- TPI (AT3G55440), triosephosphate isomerase: ChIP-seq (seedling)
- AT3G55470, Calcium-dependent lipid-binding (CaLB domain) family protein: ChIP-seq (seedling)
- PAT2 (AT3G55480), protein affected trafficking 2: ChIP-seq (seedling)
- AGF2 (AT3G55560), AT-hook protein of GA feedback 2: ChIP-seq (seedling)
- AT3G55600, Membrane fusion protein Use1: ChIP-seq (seedling)
- AT3G55700, UDP-Glycosyltransferase superfamily protein: ChIP-seq (seedling)
- MYB109 (AT3G55730), myb domain protein 109: ChIP-seq (seedling)
- AT3G56010, uncharacterized protein: ChIP-seq (seedling)
- AT3G56020, Ribosomal protein L41 family: ChIP-seq (seedling)
- UGP3 (AT3G56040), UDP-glucose pyrophosphorylase 3: ChIP-seq (seedling)
- AT3G56080, S-adenosyl-L-methionine-dependent methyltransferases superfamily protein: ChIP-seq (seedling)
- AT3G56120, S-adenosyl-L-methionine-dependent methyltransferases superfamily protein: ChIP-seq (seedling)
- EIF3C (AT3G56150), eukaryotic translation initiation factor 3C: ChIP-seq (seedling)
- AT3G56200, Transmembrane amino acid transporter family protein: ChIP-seq (seedling)
- AT3G56210, ARM repeat superfamily protein: ChIP-seq (seedling)
- AT3G56350, Iron/manganese superoxide dismutase family protein: ChIP-seq (seedling)
- AT3G56430, import inner membrane translocase subunit: ChIP-seq (seedling)
- ATG18D (AT3G56440), autophagy 18 D-like protein: ChIP-seq (seedling)
- AT3G56510, RNA-binding (RRM/RBD/RNP motifs) family protein: ChIP-seq (seedling)
- CYP94D2 (AT3G56630), cytochrome P450, family 94, subfamily D, polypeptide 2: ChIP-seq (seedling)
- SEC15A (AT3G56640), exocyst complex component sec15A: ChIP-seq (seedling)
- BZIP49 (AT3G56660), basic region/leucine zipper motif protein 49: ChIP-seq (seedling)
- AT3G56830, YCF20-like protein (DUF565): ChIP-seq (seedling)
- AT3G56870, uncharacterized protein: ChIP-seq (seedling)
- AT3G57020, Calcium-dependent phosphotriesterase superfamily protein: ChIP-seq (seedling)
- CBL (AT3G57050), cystathionine beta-lyase: ChIP-seq (seedling)
- AT3G57060, binding protein: ChIP-seq (seedling)
- SDP1-LIKE (AT3G57140), sugar-dependent 1-like protein: ChIP-seq (seedling)
- PrfB3 (AT3G57190), peptide chain release factor: ChIP-seq (seedling)
- AT3G57210, uncharacterized protein: ChIP-seq (seedling)
- INO80 (AT3G57300), DNA helicase INO80-like protein: ChIP-seq (seedling)
- ACA11 (AT3G57330), autoinhibited Ca2+-ATPase 11: ChIP-seq (seedling)
- AT3G57350, Nucleoporin interacting component (Nup93/Nic96-like) family protein: ChIP-seq (seedling)
- AT3G57360, tRNA-splicing endonuclease subunit: ChIP-seq (seedling)
- AT3G57370, Cyclin family protein: ChIP-seq (seedling)
- AT3G57420, transmembrane protein, putative (DUF288): ChIP-seq (seedling)
- OTP84 (AT3G57430), Tetratricopeptide repeat (TPR)-like superfamily protein: ChIP-seq (seedling)
- AT3G57440, uncharacterized protein: ChIP-seq (seedling)
- AT3G57570, ARM repeat superfamily protein: ChIP-seq (seedling)
- AT3G57630, exostosin family protein: ChIP-seq (seedling)
- AT3G57700, Protein kinase superfamily protein: ChIP-seq (seedling)
- AT3G57710, Protein kinase superfamily protein: ChIP-seq (seedling)
- AT3G57720, Protein kinase superfamily protein: ChIP-seq (seedling)
- AT3G57800, basic helix-loop-helix (bHLH) DNA-binding superfamily protein: ChIP-seq (seedling)
- UVI4-LIKE (AT3G57860), UV-B-insensitive 4-like protein: ChIP-seq (seedling)
- AT3G57900, import inner membrane translocase subunit Tim17/Tim22/Tim23 family protein: ChIP-seq (seedling)
- AT3G57930, rho GTPase-activating gacO-like protein: ChIP-seq (seedling)
- AT3G57940, GNAT acetyltransferase (DUF699): ChIP-seq (seedling)
- AT3G57950, cotton fiber protein: ChIP-seq (seedling)
- AT3G57980, DNA-binding bromodomain-containing protein: ChIP-seq (seedling)
- AT3G57990, uncharacterized protein: ChIP-seq (seedling)
- AT3G58020, Chaperone DnaJ-domain superfamily protein: ChIP-seq (seedling)
- PDCB5 (AT3G58100), plasmodesmata callose-binding protein 5: ChIP-seq (seedling)
- AT3G58110, uncharacterized protein: ChIP-seq (seedling)
- BZIP61 (AT3G58120), Basic-leucine zipper (bZIP) transcription factor family protein: ChIP-seq (seedling)
- AT3G58130, N-acetylglucosaminylphosphatidylinositol de-N-acetylase family protein: ChIP-seq (seedling)
- BS14A (AT3G58170), BET1P/SFT1P-like protein 14A: ChIP-seq (seedling)
- AT3G58180, ARM repeat superfamily protein: ChIP-seq (seedling)
- AT3G58193, ncRNA: ChIP-seq (seedling)
- AT3G58200, TRAF-like family protein: ChIP-seq (seedling)
- AT3G58210, TRAF-like family protein: ChIP-seq (seedling)
- SPP1 (AT3G58490), sucrose-phosphatase 1: ChIP-seq (seedling)
- AT3G58600, Adaptin ear-binding coat-associated protein 1 NECAP-1: ChIP-seq (seedling)
- AT3G58610, ketol-acid reductoisomerase: ChIP-seq (seedling)
- AT3G58690, Protein kinase superfamily protein: ChIP-seq (seedling)
- AT3G58700, Ribosomal L5P family protein: ChIP-seq (seedling)
- GAUT15 (AT3G58790), galacturonosyltransferase 15: ChIP-seq (seedling)
- AT3G58820, F-box/RNI-like superfamily protein: ChIP-seq (seedling)
- AT3G58940, F-box/RNI-like superfamily protein: ChIP-seq (seedling)
- MGT6 (AT3G58970), magnesium transporter 6: ChIP-seq (seedling)
- PAO3 (AT3G59050), polyamine oxidase 3: ChIP-seq (seedling)
- AT3G59052: ChIP-seq (seedling)
- AT3G59190, F-box/RNI-like superfamily protein: ChIP-seq (seedling)
- AT3G59340, solute carrier family 35 protein (DUF914): ChIP-seq (seedling)
- AT3G59350, Protein kinase superfamily protein: ChIP-seq (seedling)
- UTR6 (AT3G59360), UDP-galactose transporter 6: ChIP-seq (seedling)
- AT3G59390, glycosyltransferase family protein: ChIP-seq (seedling)
- GUN4 (AT3G59400), protein GENOMES UNCOUPLED 4: ChIP-seq (seedling)
- GCN2 (AT3G59410), protein kinase family protein: ChIP-seq (seedling)
- AT3G59450, Calcium-binding EF-hand family protein: ChIP-seq (seedling)
- AT3G59490, uncharacterized protein: ChIP-seq (seedling)
- AT3G59500, Integral membrane HRF1 family protein: ChIP-seq (seedling)
- RBL13 (AT3G59520), RHOMBOID-like protein 13: ChIP-seq (seedling)
- AT3G59630, diphthamide synthesis DPH2 family protein: ChIP-seq (seedling)
- AT3G59640, glycine-rich protein: ChIP-seq (seedling)
- AT3G59660, C2 domain-containing protein / GRAM domain-containing protein: ChIP-seq (seedling)
- AT3G59730, Concanavalin A-like lectin protein kinase family protein: ChIP-seq (seedling)
- SAC9 (AT3G59770), sacI homology domain-containing protein / WW domain-containing protein: ChIP-seq (seedling)
- AT3G59780, Rhodanese/Cell cycle control phosphatase superfamily protein: ChIP-seq (seedling)
- AT3G59840, allyl alcohol dehydrogenase-like protein: ChIP-seq (seedling)
- SK5 (AT3G60020), SKP1-like 5: ChIP-seq (seedling)
- CSY5 (AT3G60100), citrate synthase 5: ChIP-seq (seedling)
- AT3G60110, DNA-binding bromodomain-containing protein: ChIP-seq (seedling)
- BGLU27 (AT3G60120), beta glucosidase 27: ChIP-seq (seedling)
- AT3G60180, P-loop containing nucleoside triphosphate hydrolases superfamily protein: ChIP-seq (seedling)
- DL1E (AT3G60190), DYNAMIN-like 1E: ChIP-seq (seedling)
- AT3G60238, ncRNA: ChIP-seq (seedling)
- CKB3 (AT3G60250), casein kinase II beta chain 3: ChIP-seq (seedling)
- AT3G60318: ChIP-seq (seedling)
- AT3G60380, cotton fiber protein: ChIP-seq (seedling)
- SHOT1 (AT3G60400), Mitochondrial transcription termination factor family protein: ChIP-seq (seedling)
- AT3G60410, hypothetical protein (DUF1639): ChIP-seq (seedling)
- DUO1 (AT3G60460), myb-like HTH transcriptional regulator family protein: ChIP-seq (seedling)
- AT3G60510, ATP-dependent caseinolytic (Clp) protease/crotonase family protein: ChIP-seq (seedling)
- CDS5 (AT3G60620), cytidinediphosphate diacylglycerol synthase 5: ChIP-seq (seedling)
- HAM2 (AT3G60630), histone acetyltransferase of the MYST family 2: ChIP-seq (seedling)
- AT3G60750, Transketolase: ChIP-seq (seedling)
- ARP7 (AT3G60830), actin-related protein 7: ChIP-seq (seedling)
- AT3G60860, SEC7-like guanine nucleotide exchange family protein: ChIP-seq (seedling)
- DHDPS1 (AT3G60880), dihydrodipicolinate synthase 1: ChIP-seq (seedling)
- FLA10 (AT3G60900), FASCICLIN-like arabinogalactan-protein 10: ChIP-seq (seedling)
- AT3G60910, S-adenosyl-L-methionine-dependent methyltransferases superfamily protein: ChIP-seq (seedling)
- AT3G60960, Tetratricopeptide repeat (TPR)-like superfamily protein: ChIP-seq (seedling)
- AT3G61010, Ferritin/ribonucleotide reductase-like family protein: ChIP-seq (seedling)
- PEX11E (AT3G61070), peroxin 11E: ChIP-seq (seedling)
- AT3G61080, Protein kinase superfamily protein: ChIP-seq (seedling)
- AT3G61090, Putative endonuclease or glycosyl hydrolase: ChIP-seq (seedling)
- AT3G61113, Ubiquitin related modifier 1: ChIP-seq (seedling)
- AT3G61198, ncRNA: ChIP-seq (seedling)
- AT3G61310, AT hook motif DNA-binding family protein: ChIP-seq (seedling)
- AT3G61340, F-box and associated interaction domains-containing protein: ChIP-seq (seedling)
- AT3G61360, Tetratricopeptide repeat (TPR)-like superfamily protein: ChIP-seq (seedling)
- AT3G61370, pre-mRNA-splicing factor CWC22-like protein (DUF3245): ChIP-seq (seedling)
- AT3G61410, U-box kinase family protein: ChIP-seq (seedling)
- BRH1 (AT3G61460), brassinosteroid-responsive RING-H2: ChIP-seq (seedling)
- AT3G61540, alpha/beta-Hydrolases superfamily protein: ChIP-seq (seedling)
- AT3G61560, Reticulon family protein: ChIP-seq (seedling)
- SLD1 (AT3G61580), Fatty acid/sphingolipid desaturase: ChIP-seq (seedling)
- POB1 (AT3G61600), POZ/BTB containin G-protein 1: ChIP-seq (seedling)
- AGP20 (AT3G61640), arabinogalactan protein 20: ChIP-seq (seedling)
- AT3G61670, extra-large G-like protein, putative (DUF3133): ChIP-seq (seedling)
- AT3G61700, helicase with zinc finger protein: ChIP-seq (seedling)
- SDG14 (AT3G61740), SET domain protein 14: ChIP-seq (seedling)
- AT3G61790, Protein with RING/U-box and TRAF-like domain: ChIP-seq (seedling)
- AT3G61800, ENTH/VHS protein: ChIP-seq (seedling)
- AT3G61810, Glycosyl hydrolase family 17 protein: ChIP-seq (seedling)
- AT3G61820, Eukaryotic aspartyl protease family protein: ChIP-seq (seedling)
- AT3G61826, uncharacterized protein: ChIP-seq (seedling)
- AT3G61870, plant/protein: ChIP-seq (seedling)
- GLP10 (AT3G62020), germin-like protein 10: ChIP-seq (seedling)
- ROC4 (AT3G62030), rotamase CYP 4: ChIP-seq (seedling)
- AT3G62050, Putative endonuclease or glycosyl hydrolase: ChIP-seq (seedling)
- IAA30 (AT3G62100), indole-3-acetic acid inducible 30: ChIP-seq (seedling)
- AT3G62200, Putative endonuclease or glycosyl hydrolase: ChIP-seq (seedling)
- AT3G62285, tRNA-Phe: ChIP-seq (seedling)
- AT3G62370, heme binding protein: ChIP-seq (seedling)
- TBL6 (AT3G62390), TRICHOME BIREFRINGENCE-LIKE 6: ChIP-seq (seedling)
- AT3G62400, cytochrome C oxidase subunit: ChIP-seq (seedling)
- SAF1 (AT3G62440), F-box/RNI-like superfamily protein: ChIP-seq (seedling)
- AT3G62450, DNA mismatch repair protein: ChIP-seq (seedling)
- AT3G62590, alpha/beta-Hydrolases superfamily protein: ChIP-seq (seedling)
- AT3G62630, stress response NST1-like protein (DUF1645): ChIP-seq (seedling)
- AT3G62650, uncharacterized protein: ChIP-seq (seedling)
- PRP3 (AT3G62680), proline-rich protein 3: ChIP-seq (seedling)
- AT3G62710, Glycosyl hydrolase family protein: ChIP-seq (seedling)
- XT1 (AT3G62720), xylosyltransferase 1: ChIP-seq (seedling)
- DRB4 (AT3G62800), double-stranded-RNA-binding protein 4: ChIP-seq (seedling)
- AT3G62810, complex 1 family protein / LVR family protein: ChIP-seq (seedling)
- AT3G62850, zinc finger protein-like protein: ChIP-seq (seedling)
- APG3 (AT3G62910), Peptide chain release factor 1: ChIP-seq (seedling)
- TIR1 (AT3G62980), F-box/RNI-like superfamily protein: ChIP-seq (seedling)
- NPL41 (AT3G63000), NPL4-like protein 1: ChIP-seq (seedling)
- CYCP1;1 (AT3G63120), cyclin p1;1: ChIP-seq (seedling)
- RANGAP1 (AT3G63130), RAN GTPase activating protein 1: ChIP-seq (seedling)
- OEP6 (AT3G63160), outer envelope membrane protein: ChIP-seq (seedling)
- FAP1 (AT3G63170), Chalcone-flavanone isomerase family protein: ChIP-seq (seedling)
- RRF (AT3G63190), ribosome recycling factor, chloroplast precursor: ChIP-seq (seedling)
- AT3G63290, 2-oxoglutarate (2OG) and Fe(II)-dependent oxygenase superfamily protein: ChIP-seq (seedling)
- BIL4 (AT3G63310), Bax inhibitor-1 family protein: ChIP-seq (seedling)
- AT3G63340, kinase superfamily protein: ChIP-seq (seedling)
- OTP86 (AT3G63370), Tetratricopeptide repeat (TPR)-like superfamily protein: ChIP-seq (seedling)
- AT3G63380, ATPase E1-E2 type family protein / haloacid dehalogenase-like hydrolase family protein: ChIP-seq (seedling)
- AT3G63400, Cyclophilin-like peptidyl-prolyl cis-trans isomerase family protein: ChIP-seq (seedling)
- APG1 (AT3G63410), S-adenosyl-L-methionine-dependent methyltransferases superfamily protein: ChIP-seq (seedling)
- GG1 (AT3G63420), Ggamma-subunit 1: ChIP-seq (seedling)
- AT3G63445, ncRNA: ChIP-seq (seedling)
- AT3G63460, transducin family protein / WD-40 repeat family protein: ChIP-seq (seedling)
- TTA2 (AT3G63500), fibronectin type III domain protein (DUF1423): ChIP-seq (seedling)
- AT3G63510, FMN-linked oxidoreductases superfamily protein: ChIP-seq (seedling)
- BB (AT3G63530), RING/U-box superfamily protein: ChIP-seq (seedling)
- MEE44 (AT4G00060), Nucleotidyltransferase family protein: ChIP-seq (seedling)
- EDA34 (AT4G00140), Calcium-binding EF-hand family protein: ChIP-seq (seedling)
- AT4G00290, Mechanosensitive ion channel protein: ChIP-seq (seedling)
- RHB1A (AT4G00335), RING-H2 finger B1A: ChIP-seq (seedling)
- AT4G00467, Calcium-dependent lipid-binding (CaLB domain) family protein: ChIP-seq (seedling)
- AT4G00500, alpha/beta-Hydrolases superfamily protein: ChIP-seq (seedling)
- AT4G00520, Acyl-CoA thioesterase family protein: ChIP-seq (seedling)
- AT4G00530, UvrABC system protein A: ChIP-seq (seedling)
- DGD2 (AT4G00550), digalactosyl diacylglycerol deficient 2: ChIP-seq (seedling)
- AT4G00585, uncharacterized protein: ChIP-seq (seedling)
- AT4G00700, C2 calcium/lipid-binding plant phosphoribosyltransferase family protein: ChIP-seq (seedling)
- BSK3 (AT4G00710), BR-signaling kinase 3: ChIP-seq (seedling)
- APRR8 (AT4G00760), pseudo-response regulator 8: ChIP-seq (seedling)
- AT4G00905, NC domain-containing protein-like protein: ChIP-seq (seedling)
- AT4G00920, COP1-interacting protein-like protein: ChIP-seq (seedling)
- AT4G00990, Transcription factor jumonji (jmjC) domain-containing protein: ChIP-seq (seedling)
- PYL7 (AT4G01026), PYR1-like 7: ChIP-seq (seedling)
- AT4G01280, Homeodomain-like superfamily protein: ChIP-seq (seedling)
- AT4G01310, Ribosomal L5P family protein: ChIP-seq (seedling)
- ATSTE24 (AT4G01320), Peptidase family M48 family protein: ChIP-seq (seedling)
- AT4G01335, TATA box-binding protein associated factor RNA polymerase I subunit B-like protein: ChIP-seq (seedling)
- BPS3 (AT4G01360), BPS1-like protein: ChIP-seq (seedling)
- MPK4 (AT4G01370), MAP kinase 4: ChIP-seq (seedling)
- MEE49 (AT4G01560), Ribosomal RNA processing Brix domain protein: ChIP-seq (seedling)
- AT4G01610, Cysteine proteinases superfamily protein: ChIP-seq (seedling)
- CRK (AT4G01710), ARP2/3 complex 16 kDa subunit (p16-Arc): ChIP-seq (seedling)
- AT4G01730, DHHC-type zinc finger family protein: ChIP-seq (seedling)
- AT4G01735, polyhomeotic-like protein: ChIP-seq (seedling)
- AT4G01740, Cysteine/Histidine-rich C1 domain family protein: ChIP-seq (seedling)
- AT4G01810, Sec23/Sec24 protein transport family protein: ChIP-seq (seedling)
- ABCB3 (AT4G01820), P-glycoprotein 3: ChIP-seq (seedling)
- AT4G01865, tRNA-Phe: ChIP-seq (seedling)
- AT4G01897, dihydroorotate dehydrogenase: ChIP-seq (seedling)
- GLB1 (AT4G01900), nitrogen regulatory P-II-like protein: ChIP-seq (seedling)
- AT4G02030, Vps51/Vps67 family (components of vesicular transport) protein: ChIP-seq (seedling)
- SYP42 (AT4G02195), syntaxin of plants 42: ChIP-seq (seedling)
- AT4G02200, Drought-responsive family protein: ChIP-seq (seedling)
- AT4G02410, Concanavalin A-like lectin protein kinase family protein: ChIP-seq (seedling)
- AT4G02425, LYR motif protein: ChIP-seq (seedling)
- PMS1 (AT4G02460), DNA mismatch repair protein: ChIP-seq (seedling)
- AT4G02465, uncharacterized protein: ChIP-seq (seedling)
- AT4G02540, Cysteine/Histidine-rich C1 domain family protein: ChIP-seq (seedling)
- AT4G02550, Myb/SANT-like DNA-binding domain protein: ChIP-seq (seedling)
- AT4G02555, ncRNA: ChIP-seq (seedling)
- AT4G02720, Ras-induced vulval development antagonist protein: ChIP-seq (seedling)
- PSAD-1 (AT4G02770), photosystem I subunit D-1: ChIP-seq (seedling)
- AT4G02880, ELKS/Rab6-interacting/CAST family protein: ChIP-seq (seedling)
- UBQ14 (AT4G02890), Ubiquitin family protein: ChIP-seq (seedling)
- AT4G03175, Protein kinase superfamily protein: ChIP-seq (seedling)
- AT4G03250, Homeodomain-like superfamily protein: ChIP-seq (seedling)
- AT4G03298, uncharacterized protein: ChIP-seq (seedling)
- Tic20-IV (AT4G03320), translocon at the inner envelope membrane of chloroplasts 20-IV: ChIP-seq (seedling)
- AT4G03340, Core-2/I-branching beta-1,6-N-acetylglucosaminyltransferase family protein: ChIP-seq (seedling)
- SRF3 (AT4G03390), STRUBBELIG-receptor family 3: ChIP-seq (seedling)
- AT4G03440, Ankyrin repeat family protein: ChIP-seq (seedling)
- AT4G03505, uncharacterized protein: ChIP-seq (seedling)
- FIB (AT4G04020), fibrillin: ChIP-seq (seedling)
- AT4G04200, Microsomal signal peptidase 25 kDa subunit (SPC25): ChIP-seq (seedling)
- AT4G04460, Saposin-like aspartyl protease family protein: ChIP-seq (seedling)
- AT4G04614, uncharacterized protein: ChIP-seq (seedling)
- ATG8B (AT4G04620), Ubiquitin-like superfamily protein: ChIP-seq (seedling)
- NSF (AT4G04910), AAA-type ATPase family protein: ChIP-seq (seedling)
- ALN (AT4G04955), allantoinase: ChIP-seq (seedling)
- AT4G05040, ankyrin repeat family protein: ChIP-seq (seedling)
- U49.1 (AT4G05048), ncRNA: ChIP-seq (seedling)
- UBQ10 (AT4G05320), polyubiquitin 10: ChIP-seq (seedling)
- RFNR1 (AT4G05390), root FNR 1: ChIP-seq (seedling)
- PCN (AT4G07410), Transducin family protein / WD-40 repeat family protein: ChIP-seq (seedling)
- AT4G08210, Pentatricopeptide repeat (PPR-like) superfamily protein: ChIP-seq (seedling)
- TPR8 (AT4G08320), Tetratricopeptide repeat (TPR)-like superfamily protein: ChIP-seq (seedling)
- AT4G08520, SNARE-like superfamily protein: ChIP-seq (seedling)
- AT4G08960, phosphotyrosyl phosphatase activator (PTPA) family protein: ChIP-seq (seedling)
- AT4G09150, T-complex protein 11: ChIP-seq (seedling)
- FBH2 (AT4G09180), basic helix-loop-helix (bHLH) DNA-binding superfamily protein: ChIP-seq (seedling)
- AT4G09432, ncRNA: ChIP-seq (seedling)
- AT4G09500, UDP-Glycosyltransferase superfamily protein: ChIP-seq (seedling)
- AT4G09520, Cofactor-independent phosphoglycerate mutase: ChIP-seq (seedling)
- AT4G09630, transmembrane protein (DUF616): ChIP-seq (seedling)
- AT4G09970, uncharacterized protein: ChIP-seq (seedling)
- EMB1691 (AT4G09980), Methyltransferase MT-A70 family protein: ChIP-seq (seedling)
- AT4G10030, alpha/beta-Hydrolases superfamily protein: ChIP-seq (seedling)
- CNX7 (AT4G10100), co-factor for nitrate, reductase and xanthine dehydrogenase 7: ChIP-seq (seedling)
- AT4G10140, uncharacterized protein: ChIP-seq (seedling)
- AT4G10270, Wound-responsive family protein: ChIP-seq (seedling)
- LHCB5 (AT4G10340), light harvesting complex of photosystem II 5: ChIP-seq (seedling)
- AT4G10370, Cysteine/Histidine-rich C1 domain family protein: ChIP-seq (seedling)
- AT4G10940: ChIP-seq (seedling)
- NDPK3 (AT4G11010), nucleoside diphosphate kinase 3: ChIP-seq (seedling)
- TUF (AT4G11150), vacuolar ATP synthase subunit E1: ChIP-seq (seedling)
- AT4G11190, Disease resistance-responsive (dirigent-like protein) family protein: ChIP-seq (seedling)
- AT4G11450, bromo-adjacent domain protein, putative (DUF3527): ChIP-seq (seedling)
- AT4G11570, Haloacid dehalogenase-like hydrolase (HAD) superfamily protein: ChIP-seq (seedling)
- GPX6 (AT4G11600), glutathione peroxidase 6: ChIP-seq (seedling)
- AT-HSFB2B (AT4G11660), winged-helix DNA-binding transcription factor family protein: ChIP-seq (seedling)
- AT4G11670, DNA topoisomerase 4 subunit B (DUF810): ChIP-seq (seedling)
- AT4G11680, Zinc finger, C3HC4 type (RING finger) family protein: ChIP-seq (seedling)
- AT4G11690, Pentatricopeptide repeat (PPR-like) superfamily protein: ChIP-seq (seedling)
- SAY1 (AT4G11740), Ubiquitin-like superfamily protein: ChIP-seq (seedling)
- HMGS (AT4G11820), hydroxymethylglutaryl-CoA synthase / HMG-CoA synthase / 3-hydroxy-3-methylglutaryl coenzyme A synthase: ChIP-seq (seedling)
- AT4G11970, YTH family protein: ChIP-seq (seedling)
- AT4G11985, tRNA-Val: ChIP-seq (seedling)
- AT4G11990, Cell cycle regulated microtubule associated protein: ChIP-seq (seedling)
- AT4G12050, Putative AT-hook DNA-binding family protein: ChIP-seq (seedling)
- AT4G12115, tRNA-Lys: ChIP-seq (seedling)
- GAE5 (AT4G12250), UDP-D-glucuronate 4-epimerase 5: ChIP-seq (seedling)
- CYP706A7 (AT4G12330), cytochrome P450, family 706, subfamily A, polypeptide 7: ChIP-seq (seedling)
- ORC1B (AT4G12620), origin of replication complex 1B: ChIP-seq (seedling)
- AT4G12640, RNA recognition motif (RRM)-containing protein: ChIP-seq (seedling)
- FLA2 (AT4G12730), FASCICLIN-like arabinogalactan 2: ChIP-seq (seedling)
- ENODL19 (AT4G12880), early nodulin-like protein 19: ChIP-seq (seedling)
- MHK (AT4G13020), Protein kinase superfamily protein: ChIP-seq (seedling)
- AT4G13070, RNA-binding CRS1 / YhbY (CRM) domain protein: ChIP-seq (seedling)
- AT4G13180, NAD(P)-binding Rossmann-fold superfamily protein: ChIP-seq (seedling)
- CLE44 (AT4G13195), CLAVATA3/ESR-RELATED 44: ChIP-seq (seedling)
- AT4G13500, uncharacterized protein: ChIP-seq (seedling)
- AMT1;1 (AT4G13510), ammonium transporter 1;1: ChIP-seq (seedling)
- AT4G13530, uncharacterized protein: ChIP-seq (seedling)
- AT4G13710, Pectin lyase-like superfamily protein: ChIP-seq (seedling)
- NOV (AT4G13750), Histidine kinase-, DNA gyrase B-, and HSP90-like ATPase family protein: ChIP-seq (seedling)
- AT4G13790, SAUR-like auxin-responsive protein family: ChIP-seq (seedling)
- J20 (AT4G13830), DNAJ-like 20: ChIP-seq (seedling)
- SHM4 (AT4G13930), serine hydroxymethyltransferase 4: ChIP-seq (seedling)
- AT4G13970, zinc ion binding protein: ChIP-seq (seedling)
- AT4G13990, Exostosin family protein: ChIP-seq (seedling)
- SBP1 (AT4G14030), S-ribonuclease binding protein 1: ChIP-seq (seedling)
- COP9 (AT4G14110), COP9 signalosome, subunit CSN8: ChIP-seq (seedling)
- AT4G14190, Pentatricopeptide repeat (PPR) superfamily protein: ChIP-seq (seedling)
- PDS3 (AT4G14210), phytoene desaturase 3: ChIP-seq (seedling)
- RHF1A (AT4G14220), RING-H2 group F1A: ChIP-seq (seedling)
- AT4G14230, CBS domain protein with a domain protein (DUF21): ChIP-seq (seedling)
- AT4G14300, RNA-binding (RRM/RBD/RNP motifs) family protein: ChIP-seq (seedling)
- AT4G14330, P-loop containing nucleoside triphosphate hydrolases superfamily protein: ChIP-seq (seedling)
- AT4G14350, AGC (cAMP-dependent, cGMP-dependent and protein kinase C) kinase family protein: ChIP-seq (seedling)
- AT4G14370, Disease resistance protein (TIR-NBS-LRR class) family: ChIP-seq (seedling)
- AT4G14420, HR-like lesion-inducing protein-like protein: ChIP-seq (seedling)
- AT4G14450, uncharacterized protein: ChIP-seq (seedling)
- AT4G14500, Polyketide cyclase/dehydrase and lipid transport superfamily protein: ChIP-seq (seedling)
- CFM3B (AT4G14510), CRM family member 3B: ChIP-seq (seedling)
- AT4G14520, DNA-directed RNA polymerase II-like protein: ChIP-seq (seedling)
- IAA1 (AT4G14560), indole-3-acetic acid inducible: ChIP-seq (seedling)
- AT4G14746, neurogenic locus notch-like protein: ChIP-seq (seedling)
- AT4G14900, FRIGIDA-like protein: ChIP-seq (seedling)
- AO1 (AT4G14940), amine oxidase 1: ChIP-seq (seedling)
- KMS1 (AT4G14950), SNARE associated Golgi protein family: ChIP-seq (seedling)
- AT4G15030, folate-sensitive fragile site protein: ChIP-seq (seedling)
- CYP97B3 (AT4G15110), cytochrome P450, family 97, subfamily B, polypeptide 3: ChIP-seq (seedling)
- CCT2 (AT4G15130), phosphorylcholine cytidylyltransferase2: ChIP-seq (seedling)
- AT4G15140, uncharacterized protein: ChIP-seq (seedling)
- BAM5 (AT4G15210), beta-amylase 5: ChIP-seq (seedling)
- ABCG42 (AT4G15233), ABC-2 and Plant PDR ABC-type transporter family protein: ChIP-seq (seedling)
- AT4G15240, glycosyltransferase (DUF604): ChIP-seq (seedling)
- BBX30 (AT4G15248), B-box type zinc finger family protein: ChIP-seq (seedling)
- SNOR37-2 (AT4G15258), ncRNA: ChIP-seq (seedling)
- ATB' GAMMA (AT4G15415), Protein phosphatase 2A regulatory B subunit family protein: ChIP-seq (seedling)
- AT4G15475, F-box/RNI-like superfamily protein: ChIP-seq (seedling)
- AT4G15710, cystatin-like protein: ChIP-seq (seedling)
- AT4G15810, P-loop containing nucleoside triphosphate hydrolases superfamily protein: ChIP-seq (seedling)
- AT4G15820, ABC subfamily C protein: ChIP-seq (seedling)
- AT4G15830, ARM repeat superfamily protein: ChIP-seq (seedling)
- AT4G15840, BTB/POZ domain-containing protein: ChIP-seq (seedling)
- RH1 (AT4G15850), RNA helicase 1: ChIP-seq (seedling)
- AT4G15930, Dynein light chain type 1 family protein: ChIP-seq (seedling)
- AMSH3 (AT4G16144), associated molecule with the SH3 domain of STAM 3: ChIP-seq (seedling)
- AT4G16162, Leucine-rich repeat (LRR) family protein: ChIP-seq (seedling)
- ECHIA (AT4G16210), enoyl-CoA hydratase/isomerase A: ChIP-seq (seedling)
- FCA (AT4G16280), flowering time control protein FCA: ChIP-seq (seedling)
- SVR7 (AT4G16390), pentatricopeptide (PPR) repeat-containing protein: ChIP-seq (seedling)
- AT4G16450, NADH-ubiquinone oxidoreductase: ChIP-seq (seedling)
- AT4G16510, YbaK/aminoacyl-tRNA synthetase-associated domain-containing protein: ChIP-seq (seedling)
- RGF6 (AT4G16515), root meristem growth factor: ChIP-seq (seedling)
- ATG8F (AT4G16520), Ubiquitin-like superfamily protein: ChIP-seq (seedling)
- AT4G16580, Protein phosphatase 2C family protein: ChIP-seq (seedling)
- AT4G16695, uncharacterized protein: ChIP-seq (seedling)
- PSD1 (AT4G16700), phosphatidylserine decarboxylase 1: ChIP-seq (seedling)
- AT4G16710, glycosyltransferase family protein 28: ChIP-seq (seedling)
- AT4G16765, 2-oxoglutarate (2OG) and Fe(II)-dependent oxygenase superfamily protein: ChIP-seq (seedling)
- AT4G16800, ATP-dependent caseinolytic (Clp) protease/crotonase family protein: ChIP-seq (seedling)
- PLA-I{beta]2 (AT4G16820), alpha/beta-Hydrolases superfamily protein: ChIP-seq (seedling)
- AT4G17010, transcription factor IIIB: ChIP-seq (seedling)
- UGLYAH (AT4G17050), ureidoglycine aminohydrolase: ChIP-seq (seedling)
- AT4G17100, poly(U)-specific endoribonuclease-B protein: ChIP-seq (seedling)
- AT4G17150, alpha/beta-Hydrolases superfamily protein: ChIP-seq (seedling)
- RABB1C (AT4G17170), RAB GTPase homolog B1C: ChIP-seq (seedling)
- AT4G17200, F-box and associated interaction domains-containing protein: ChIP-seq (seedling)
- AT4G17310, uncharacterized protein: ChIP-seq (seedling)
- AT4G17390, Ribosomal protein L23/L15e family protein: ChIP-seq (seedling)
- UCH3 (AT4G17510), ubiquitin C-terminal hydrolase 3: ChIP-seq (seedling)
- RAB1C (AT4G17530), RAB GTPase homolog 1C: ChIP-seq (seedling)
- AT4G17540, dynamin: ChIP-seq (seedling)
- AT4G17580, Bax inhibitor-1 family protein: ChIP-seq (seedling)
- AT4G17616, Pentatricopeptide repeat (PPR) superfamily protein: ChIP-seq (seedling)
- CKB2 (AT4G17640), casein kinase II beta chain 2: ChIP-seq (seedling)
- AT4G17650, Polyketide cyclase / dehydrase and lipid transport protein: ChIP-seq (seedling)
- AT4G17700, uncharacterized protein: ChIP-seq (seedling)
- AT4G17830, Peptidase M20/M25/M40 family protein: ChIP-seq (seedling)
- AT4G17840, CAAX protease self-immunity protein: ChIP-seq (seedling)
- AT4G17940, Tetratricopeptide repeat (TPR)-like superfamily protein: ChIP-seq (seedling)
- AT4G18060, SH3 domain-containing protein: ChIP-seq (seedling)
- SSP4b (AT4G18140), SCP1-like small phosphatase 4b: ChIP-seq (seedling)
- GOX3 (AT4G18360), Aldolase-type TIM barrel family protein: ChIP-seq (seedling)
- DEG5 (AT4G18370), DEGP protease 5: ChIP-seq (seedling)
- AT4G18460, D-Tyr-tRNA(Tyr) deacylase family protein: ChIP-seq (seedling)
- AT4G18465, RNA helicase family protein: ChIP-seq (seedling)
- AT4G18520, Pentatricopeptide repeat (PPR) superfamily protein: ChIP-seq (seedling)
- HSF A4A (AT4G18880), heat shock transcription factor A4A: ChIP-seq (seedling)
- AT4G18930, RNA ligase/cyclic nucleotide phosphodiesterase family protein: ChIP-seq (seedling)
- AT4G19045, Mob1/phocein family protein: ChIP-seq (seedling)
- PAM68 (AT4G19100), PAM68-like protein (DUF3464): ChIP-seq (seedling)
- AT4G19130, Replication factor-A protein 1-like protein: ChIP-seq (seedling)
- AT4G19140, exopolysaccharide production negative regulator: ChIP-seq (seedling)
- AT4G19180, GDA1/CD39 nucleoside phosphatase family protein: ChIP-seq (seedling)
- CYP707A1 (AT4G19230), cytochrome P450, family 707, subfamily A, polypeptide 1: ChIP-seq (seedling)
- EMB3006 (AT4G19350), embryo defective 3006: ChIP-seq (seedling)
- AT4G19360, SCD6 protein-like protein: ChIP-seq (seedling)
- AT4G19440, Tetratricopeptide repeat (TPR)-like superfamily protein: ChIP-seq (seedling)
- INDH (AT4G19540), INDH1(iron-sulfur protein required for NADH dehydrogenase): ChIP-seq (seedling)
- ARA7 (AT4G19640), Ras-related small GTP-binding family protein: ChIP-seq (seedling)
- AT4G19670, RING/U-box superfamily protein: ChIP-seq (seedling)
- AT4G19985, Acyl-CoA N-acyltransferases (NAT) superfamily protein: ChIP-seq (seedling)
- PTAC9 (AT4G20010), plastid transcriptionally active 9: ChIP-seq (seedling)
- EMB1895 (AT4G20060), ARM repeat superfamily protein: ChIP-seq (seedling)
- AAH (AT4G20070), allantoate amidohydrolase: ChIP-seq (seedling)
- PCAP1 (AT4G20260), plasma-membrane associated cation-binding protein 1: ChIP-seq (seedling)
- TAF11 (AT4G20280), TBP-associated factor 11: ChIP-seq (seedling)
- AT4G20300, Serine/Threonine-kinase, putative (DUF1639): ChIP-seq (seedling)
- AT4G20340, Transcription factor TFIIE, alpha subunit: ChIP-seq (seedling)
- AT4G20362, ncRNA: ChIP-seq (seedling)
- AT4G20480, Putative endonuclease or glycosyl hydrolase: ChIP-seq (seedling)
- AT4G20690, uncharacterized protein: ChIP-seq (seedling)
- AT4G20860, FAD-binding Berberine family protein: ChIP-seq (seedling)
- AT4G20930, 6-phosphogluconate dehydrogenase family protein: ChIP-seq (seedling)
- PyrD (AT4G20960), Cytidine/deoxycytidylate deaminase family protein: ChIP-seq (seedling)
- MFDX2 (AT4G21090), MITOCHONDRIAL FERREDOXIN 2: ChIP-seq (seedling)
- DDB1B (AT4G21100), damaged DNA binding protein 1B: ChIP-seq (seedling)
- AT4G21105, cytochrome-c oxidase/ electron carrier: ChIP-seq (seedling)
- CRK27 (AT4G21230), cysteine-rich RLK (RECEPTOR-like protein kinase) 27: ChIP-seq (seedling)
- AT4G21300, Tetratricopeptide repeat (TPR)-like superfamily protein: ChIP-seq (seedling)
- PUB8 (AT4G21350), plant U-box 8: ChIP-seq (seedling)
- CRK29 (AT4G21410), cysteine-rich RLK (RECEPTOR-like protein kinase) 29: ChIP-seq (seedling)
- AT4G21460, Ribosomal protein S24/S35: ChIP-seq (seedling)
- FMN/FHY (AT4G21470), riboflavin kinase/FMN hydrolase: ChIP-seq (seedling)
- FBS2 (AT4G21510), F-box family protein: ChIP-seq (seedling)
- APC4 (AT4G21530), Transducin/WD40 repeat-like superfamily protein: ChIP-seq (seedling)
- SPHK2 (AT4G21534), Diacylglycerol kinase family protein: ChIP-seq (seedling)
- SPHK1 (AT4G21540), sphingosine kinase 1: ChIP-seq (seedling)
- AT4G21580, oxidoreductase, zinc-binding dehydrogenase family protein: ChIP-seq (seedling)
- AT4G21660, proline-rich spliceosome-associated (PSP) family protein: ChIP-seq (seedling)
- NRPB2 (AT4G21710), DNA-directed RNA polymerase family protein: ChIP-seq (seedling)
- AT4G21720, defensin-like protein: ChIP-seq (seedling)
- AT4G21770, Pseudouridine synthase family protein: ChIP-seq (seedling)
- TOM1 (AT4G21790), tobamovirus multiplication 1: ChIP-seq (seedling)
- DER2.1 (AT4G21810), DERLIN-2.1: ChIP-seq (seedling)
- MSRB7 (AT4G21830), methionine sulfoxide reductase B7: ChIP-seq (seedling)
- MSRB8 (AT4G21840), methionine sulfoxide reductase B8: ChIP-seq (seedling)
- MSRB9 (AT4G21850), methionine sulfoxide reductase B9: ChIP-seq (seedling)
- AT4G21895, DNA binding protein: ChIP-seq (seedling)
- AT4G22170, F-box protein (DUF295): ChIP-seq (seedling)
- AT4G22290, Ubiquitin-specific protease family C19-related protein: ChIP-seq (seedling)
- AT4G22350, Ubiquitin C-terminal hydrolases superfamily protein: ChIP-seq (seedling)
- AT4G22360, SWIB complex BAF60b domain-containing protein: ChIP-seq (seedling)
- AT4G22580, Exostosin family protein: ChIP-seq (seedling)
- TPPG (AT4G22590), Haloacid dehalogenase-like hydrolase (HAD) superfamily protein: ChIP-seq (seedling)
- AT4G22592: ChIP-seq (seedling)
- AT4G22730, Leucine-rich repeat protein kinase family protein: ChIP-seq (seedling)
- AT4G22850, SNARE associated Golgi protein family: ChIP-seq (seedling)
- AT4G22860, Cell cycle regulated microtubule associated protein: ChIP-seq (seedling)
- LDOX (AT4G22880), leucoanthocyanidin dioxygenase: ChIP-seq (seedling)
- FZR2 (AT4G22910), FIZZY-related 2: ChIP-seq (seedling)
- ESP (AT4G22970), separase: ChIP-seq (seedling)
- CRK11 (AT4G23190), cysteine-rich RLK (RECEPTOR-like protein kinase) 11: ChIP-seq (seedling)
- AT4G23420, NAD(P)-binding Rossmann-fold superfamily protein: ChIP-seq (seedling)
- AT4G23460, Adaptin family protein: ChIP-seq (seedling)
- AT4G23540, ARM repeat superfamily protein: ChIP-seq (seedling)
- WRKY29 (AT4G23550), WRKY family transcription factor: ChIP-seq (seedling)
- PPT1 (AT4G23660), polyprenyltransferase 1: ChIP-seq (seedling)
- AT4G23840, Leucine-rich repeat (LRR) family protein: ChIP-seq (seedling)
- AT4G23885, uncharacterized protein: ChIP-seq (seedling)
- NdhS (AT4G23890), NAD(P)H-quinone oxidoreductase subunit S: ChIP-seq (seedling)
- AT4G23895, Pleckstrin homology (PH) domain-containing protein: ChIP-seq (seedling)
- AT4G23930, Late embryogenesis abundant (LEA) hydroxyproline-rich glycoprotein family: ChIP-seq (seedling)
- FtsHi1 (AT4G23940), FtsH extracellular protease family: ChIP-seq (seedling)
- AT4G24090, homer protein: ChIP-seq (seedling)
- AT4G24110, NADP-specific glutamate dehydrogenase: ChIP-seq (seedling)
- VEP1 (AT4G24220), NAD(P)-binding Rossmann-fold superfamily protein: ChIP-seq (seedling)
- ACBP3 (AT4G24230), acyl-CoA-binding domain 3: ChIP-seq (seedling)
- cpHsc70-1 (AT4G24280), chloroplast heat shock protein 70-1: ChIP-seq (seedling)
- AT4G24370, uncharacterized protein: ChIP-seq (seedling)
- AT4G24380, dihydrofolate reductase: ChIP-seq (seedling)
- SIC (AT4G24500), hydroxyproline-rich glycoprotein family protein: ChIP-seq (seedling)
- UBP16 (AT4G24560), ubiquitin-specific protease 16: ChIP-seq (seedling)
- DIC2 (AT4G24570), dicarboxylate carrier 2: ChIP-seq (seedling)
- AT4G24610, pesticidal crystal cry8Ba protein: ChIP-seq (seedling)
- AT4G24730, manganese-dependent ADP-ribose/CDP-alcohol diphosphatase-like protein: ChIP-seq (seedling)
- AT4G24840, oligomeric golgi complex subunit-like protein: ChIP-seq (seedling)
- MC2 (AT4G25110), metacaspase 2: ChIP-seq (seedling)
- HSP23.6-MITO (AT4G25200), mitochondrion-localized small heat shock protein 23.6: ChIP-seq (seedling)
- AT4G25210, DNA-binding storekeeper protein-related transcriptional regulator: ChIP-seq (seedling)
- AT4G25280, P-loop containing nucleoside triphosphate hydrolases superfamily protein: ChIP-seq (seedling)
- AT4G25300, 2-oxoglutarate (2OG) and Fe(II)-dependent oxygenase superfamily protein: ChIP-seq (seedling)
- FKBP53 (AT4G25340), FK506 BINDING PROTEIN 53: ChIP-seq (seedling)
- TBL18 (AT4G25360), TRICHOME BIREFRINGENCE-LIKE 18: ChIP-seq (seedling)
- DREB1A (AT4G25480), dehydration response element B1A: ChIP-seq (seedling)
- CBF1 (AT4G25490), C-repeat/DRE binding factor 1: ChIP-seq (seedling)
- MSH3 (AT4G25540), homolog of DNA mismatch repair protein MSH3: ChIP-seq (seedling)
- AT4G25620, hydroxyproline-rich glycoprotein family protein: ChIP-seq (seedling)
- ACD1-LIKE (AT4G25650), ACD1-like protein: ChIP-seq (seedling)
- AT4G25660, PPPDE putative thiol peptidase family protein: ChIP-seq (seedling)
- AT4G25670, stress response NST1-like protein: ChIP-seq (seedling)
- AT4G25672: ChIP-seq (seedling)
- AT4G25710, Galactose oxidase/kelch repeat superfamily protein: ChIP-seq (seedling)
- AT4G25719, ncRNA: ChIP-seq (seedling)
- NFU3 (AT4G25910), NFU domain protein 3: ChIP-seq (seedling)
- MEK1 (AT4G26070), MAP kinase/ ERK kinase 1: ChIP-seq (seedling)
- AT4G26095, ncRNA: ChIP-seq (seedling)
- CK1 (AT4G26100), casein kinase 1: ChIP-seq (seedling)
- AT4G26120, Ankyrin repeat family protein / BTB/POZ domain-containing protein: ChIP-seq (seedling)
- AT4G26288, uncharacterized protein: ChIP-seq (seedling)
- emb1027 (AT4G26300), Arginyl-tRNA synthetase, class Ic: ChIP-seq (seedling)
- AT4G26480, RNA-binding KH domain-containing protein: ChIP-seq (seedling)
- CPSUFE (AT4G26500), chloroplast sulfur E: ChIP-seq (seedling)
- UKL4 (AT4G26510), uridine kinase-like 4: ChIP-seq (seedling)
- CBL3 (AT4G26570), calcineurin B-like 3: ChIP-seq (seedling)
- AT4G26600, S-adenosyl-L-methionine-dependent methyltransferases superfamily protein: ChIP-seq (seedling)
- AT4G26670, Mitochondrial import inner membrane translocase subunit Tim17/Tim22/Tim23 family protein: ChIP-seq (seedling)
- ATS1 (AT4G26740), peroxygenase 1: ChIP-seq (seedling)
- MAP65-2 (AT4G26760), microtubule-associated protein 65-2: ChIP-seq (seedling)
- AT4G26770, Phosphatidate cytidylyltransferase family protein: ChIP-seq (seedling)
- AT4G26795, ncRNA: ChIP-seq (seedling)
- AT4G26800, Pentatricopeptide repeat (PPR) superfamily protein: ChIP-seq (seedling)
- SUMO1 (AT4G26840), small ubiquitin-like modifier 1: ChIP-seq (seedling)
- AT4G26870, Class II aminoacyl-tRNA and biotin synthetases superfamily protein: ChIP-seq (seedling)
- AT4G26910, Dihydrolipoamide succinyltransferase: ChIP-seq (seedling)
- TSB2 (AT4G27070), tryptophan synthase beta-subunit 2: ChIP-seq (seedling)
- AT4G27090, Ribosomal protein L14: ChIP-seq (seedling)
- ATK2 (AT4G27180), kinesin 2: ChIP-seq (seedling)
- HTA2 (AT4G27230), histone H2A 2: ChIP-seq (seedling)
- AT4G27250, NAD(P)-binding Rossmann-fold superfamily protein: ChIP-seq (seedling)
- WES1 (AT4G27260), Auxin-responsive GH3 family protein: ChIP-seq (seedling)
- AT4G27280, Calcium-binding EF-hand family protein: ChIP-seq (seedling)
- AT4G27395, tRNA-Phe: ChIP-seq (seedling)
- AT4G27680, P-loop containing nucleoside triphosphate hydrolases superfamily protein: ChIP-seq (seedling)
- AT4G27720, Major facilitator superfamily protein: ChIP-seq (seedling)
- AT4G27740, Yippee family putative zinc-binding protein: ChIP-seq (seedling)

Regulon: PIF4 regulon
Regulator gene: AT2G43010, phytochrome interacting factor 4
